MNXR132902: medium-chain acyl-CoA dehydrogenase

Reaction: Ferricenium hexafluorophosphate + 3-Indolepropionyl-CoA = Ferrocenium hexafluorophosphate + 3-Indolacryloyl-CoA
Not balanced or not checked.
Compounds:
- Ferricenium hexafluorophosphate (MNXM162427; sabiorkM:20753), C10H10Fe, charge 1, SMILES C1=C[CH-]C=C1.C1=C[CH-]C=C1.[Fe+3]
- 3-Indolepropionyl-CoA (MNXM163669; sabiorkM:18782), C32H45N8O17P3S, charge 0, SMILES CC(C)(COP(=O)(O)OP(=O)(O)OC[C@H]1O[C@@H](N2C=NC3=C(N)N=CN=C32)[C@H](O)[C@@H]1OP(=O)(O)O)[C@@H](O)C(O)=NCCC(O)=NCCSC(=O)CCC1=CNC2=CC=CC=C12
- Ferrocenium hexafluorophosphate (MNXM162428; sabiorkM:20754)
- 3-Indolacryloyl-CoA (MNXM166188; sabiorkM:20739)
EC numbers: 1.3.8.7 (medium-chain acyl-CoA dehydrogenase)

The same reaction in each source database:
- SABIO-RK 6722: 3-Indolepropionyl-CoA + Ferricenium hexafluorophosphate = 3-Indolacryloyl-CoA + Ferrocenium hexafluorophosphate
